# Peginterferon alfa-2a Action Pathway (SMP0125981, PW127554)

Organism: Homo sapiens
Category: Metabolite Pathway / Drug Action

## Description
Peginterferon alfa-2a is a modified form of recombinant human interferon, which is used to activate interferon alpha receptors in the JAK-STAT pathway. This is used to stimulate the innate antiviral response in the treatment of hepatitis B and C viruses. Peginterferon alfa-2a activate interferon alpha receptors 1 and 2 (IFNAR1 and IFNAR2) which are associated with tyrosine kinase 2 (TYK2) and JAK1 respectively. This receptor complex also phosphorylates STAT3 homodimers. The IFNAR complex phorphoylates STAT5 which binds with Crk-like protein (CRKL). This activates the transcription of gamma activated sequence (GAS) elements, which activates an inflammatory response and immunoregulation. The main pathway of IFNAR1 and IFNAR2 is through the phosphorylation of STAT1 and STAT2. Together with interferon regulatory factor (IRF9) they form the interferon-stimulated gene factor 3 (ISGF3). The ISGF3 translocates to the nucleus and initiates the trascription of Interferon-sensitive response element (ISRE). This leads to an antiviral response, immunoregulation, antigen presentation, and checkpoint proteins. THE ISRE genes also activate IFN regulated genes. These along with lipopolysaccharides or foreign pathogens activates interferon Regulatory Factor 7 (IRF7). IRF7 is phosphorylated and bound with nuclear factor kappa B (NFKB). This causes the induction of type 1 INFs, which further activates the pathway. IFNAR1 and IFNAR2 signal through TYK2 and JAK1 to also trigger the activation of the NFKB pathway through phosphorylated STAT3, phosphoinositide 3-kinase (PI3K), protein kinase B (AKT), and TNF receptor-associated factors (TRAFs). They act through IKKa and IKKb to drive NFKB induction of genes associated with survival signals, antigen processing and presentation, and proliferation.

## Proteins
Interferon gamma (IFNG, P01579); Interferon alpha/beta receptor 1 (IFNAR1, P17181); Interferon alpha/beta receptor 2 (IFNAR2, P48551); Interleukin-10 receptor subunit alpha (IL10RA, Q13651); Interleukin-10 receptor subunit beta (IL10RB, Q08334); NF-kappa-B essential modulator (IKBKG, Q9Y6K9); RAC-beta serine/threonine-protein kinase (AKT2, P31751); Inhibitor of nuclear factor kappa-B kinase subunit beta (IKBKB, O14920)

## Genes in the diagram
IFNGR1, IFNGR2, IL10, STAT3, TRAF1, PDPK1, RS1, IRF7, STAT1, STAT5A, CRKL, IRF9, STAT2, CHUK, NFKB1, JAK1, TYK2, JAK2

## Compounds and other labels in the diagram
Antigen; Lipopolysaccharide; Phosphate; Proliferation

## References
PMID 31842362, PMID 15898717, PMID 16953837, PMID 19955815, PMID 11752352, PMID 28497432, PMID 25585348, PMID 29126136, PMID 9630560, PMID 10688651, PMID 12359225, PMID 19361440, PMID 1848670